Manp-alpha-octyl (cpd25951) in ModelSEED biochemistry

formula C14H28O6, charge 0, mass 292.0; SMILES CCCCCCCCO[C@H]1O[C@H](CO)[C@@H](O)[C@H](O)[C@@H]1O; InChIKey HEGSGKPQLMEBJL-DGTMBMJNSA-N

Synonyms: octyl alpha-D-mannopyranoside

MetaCyc CPD0-1050

Formed in:
- H2O [inside] + ATP [inside] + Manp-alpha-octyl [inside] => ADP [inside] + Phosphate [inside] + H+ [inside] + Manp-alpha-octyl [outside] (rxn18684, EC 3.6.3.39)
- Manp-alpha-octyl [outside] <=> Manp-alpha-octyl [inside] (rxn29450)
- H+ [outside] + Manp-alpha-octyl [outside] <=> H+ [inside] + Manp-alpha-octyl [inside] (rxn29620)
- H2O [inside] + ATP [inside] + Manp-alpha-octyl [outside] => ADP [inside] + Phosphate [inside] + H+ [inside] + Manp-alpha-octyl [inside] (rxn29763)
- H+ [inside] + Manp-alpha-octyl [outside] <=> H+ [outside] + Manp-alpha-octyl [inside] (rxn29842)